Pathway figure: Lipooligosaccharide is required for the generation of infectious elementary bodies in Chlamydia trachomatis
Paper: Lipooligosaccharide is required for the generation of infectious elementary bodies in Chlamydia trachomatis. Bidong D. Nguyen, et al. Proc Natl Acad Sci U S A. 2011 Jun 21;108(25):10284-10289. PMC3121853, F1
Possible Homo sapiens genes, matched automatically to the figure's text: NDUFAB1

Caption: The C. trachomatis lipid A biosynthetic pathway and structures of LpxC inhibitors. (A) LOS biosynthesis begins with the acylation of UDP-N-acetylglucosamine catalyzed by LpxA, which is selective for myristoyl-ACP in C. trachomatis (). The deacetylation of the product UDP-3-O-(myristoyl)-N-acetylglucosamine in C. trachomatis, catalyzed by LpxC, is considered the first committed and irreversible step (). The relatively simple structure of the major species of C. trachomatis LOS, consisting of Kdo3-lipid A, is well characterized (). The C. trachomatis genus-specific epitope (i.e., the additional outer Kdo residue not present in other bacteria) is recognized by anti-C. trachomatis LOS antibodies. (B) Structures of the LpxC inhibitors CHIR-090, LPC-009, and LPC-011.
